A KEGG ortholog group

The ortholog described above: Nyamiviridae RNA-directed RNA polymerase
KEGG ortholog K26685
Symbol: RdRp
